Causal activity model. Organism: Mus musculus.

1. activity of Fosl2 [direct assay: PMID 33655757]
   occurs in: macrophage [PMID 33655757]
   is causally upstream of or within homeostasis of number of cells within a tissue [direct assay: PMID 33655757]

2. activity of Fosl2 [direct assay: PMID 33655757]
   occurs in: lung alveolus [PMID 33655757]
   is causally upstream of or within homeostasis of number of cells within a tissue [direct assay: PMID 33655757]

3. activity of Fosl2 [direct assay: PMID 33655757]
   occurs in: lung [PMID 33655757]
   is causally upstream of or within response to Gram-positive bacterium [direct assay: PMID 33655757]

4. activity of Fosl2 [direct assay: PMID 33655757]
   is causally upstream of or within cytokine production [direct assay: PMID 33655757]

5. activity of Fosl2 [direct assay: PMID 33655757]
   is causally upstream of or within chemokine production [direct assay: PMID 33655757]

Gene products: Fosl2

Model: Fosl2 mouse PMID:33655757